Organism: Homo sapiens
Source: CollecTRI2
Regulator class: DNA-binding transcription factor
Content: signed links from curated resources and from text mining of abstracts (ExTRI2); counts in brackets are statements of an increase or a decrease

Activated targets (7):
- KISS1 (KiSS-1 metastasis suppressor): ExTRI2; PMID 34730112
- EBF3 (EBF transcription factor 3): ExTRI2; PMID 29258872
- OLIG1 (oligodendrocyte transcription factor 1): ExTRI2; PMID 28850031
- CALB2 (calbindin 2): ExTRI2; PMID 29258872
- DLC1 (DLC1 Rho GTPase activating protein): ExTRI2; PMID 29767251
- PRDM12 (PR/SET domain 12): ExTRI2; PMID 28850031
- OLIG2 (oligodendrocyte transcription factor 2): ExTRI2; PMID 28850031

Repressed targets (3):
- ASCL1 (achaete-scute family bHLH transcription factor 1): ExTRI2; PMID 23639443
- TLX1 (T cell leukemia homeobox 1): ExTRI2, NTNU Curated; PMID 23639443
- TLX3 (T cell leukemia homeobox 3): ExTRI2 (0 up, 2 down); PMID 23639443

Regulator: PRDM13 (PR/SET domain 13)
